EC 1.6.3.1: NAD(P)H oxidase (H2O2-forming) (BRENDA) (part 4 of 14)
Function in Homo sapiens: physiological function (NADPH oxidase enzymes are critical mediators of cardiovascular physiology and pathophysiology. They are expressed in virtually all cardiovascular cells, and regulate such diverse functions as differentiation, proliferation, apoptosis, senescence, inflammatory responses and oxygen sensing. They target a number of important signaling molecules, including kinases, phosphatases, transcription factors, ion channels, and proteins that regulate the cytoskeleton. On activation, Nox2 uses NADPH to reduce molecular oxygen to superoxide anion, which, in concert with its metabolites, is used by phagocytes to destroy invading microorganisms. Nox organizers include both p47phox and its homologue, Noxo1, whereas Nox activators comprise p67phox and the structurally similar Noxa1. Because Nox2 and Nox1 are closely related, both enzymes can be activated in transfected cells by various organizer and activator pairs. Nox1 plays a host defensive role in colon epithelium. primary biochemical function of vascular Nox1 is superoxide production, which is then rapidly converted to hydrogen peroxide. The moderate physiological activity of Nox1, compared with the phagocytic Nox2, can be attributed to its low expression as well as specific regulatory subunits and signaling cascades. Nox4 is a constitutively active enzyme mostly regulated by transcription. Role of enzyme complex component p22phox, detailed overview. Nox4 can produce a higher hydrogen peroxide to superoxide ratio than Nox1 and Nox2. Isozyme Nox5S may be constitutively active or be a competitive inhibitor of calcium-dependent activation when present in the same tetrameric complex as Nox5L) [Lassegue 2012]; physiological function (the activity of NOX5 appears to be regulated by a self-contained Ca2+ binding domain, the conformational change of the domain upon Ca2+ binding is essential for domain-domain interaction and superoxide production) [Wei 2010]; physiological function (NADPH oxidase NOX4 is a critical mediator of BRAF(V600E)-induced downregulation of the sodium/iodide symporter in papillary thyroid carcinomas) [Azouzi 2017]; malfunction (phagocyte NADPH oxidase deficiency causes chronic granulomatous disease) [Cachat 2015]; physiological function (the enzyme promotes long-term persistence of oxidative stress after an exposure to irradiation. Enzyme-dependent H2O2 production, which induces DNA double-strand breaks, can cause genomic instability and promote the generation of neoplastic cells through its mutagenic effect) [Ameziane-El-Hassani 2015]
Expression in Homo sapiens: up-regulated (NAD(P)H oxidase activity is increased in hypertension) [Arora 2010]; down-regulated (leptin suppresses NADPH oxidase expression/activity) [Gao 2009]; down-regulated (5-aminoimidazole-4-carboxamide-1-beta-D-ribofuranoside-induced suppression of NAD(P)H oxidase subunit expression is AMP-activated protein kinase alpha2-dependent) [Wang 2010]; up-regulated (loss of AMP-activated protein kinase activity increases NAD(P)H oxidase subunit expression (gp91phox, p47phox, p67phox, NOX1 and -4) and NAD(P)H oxidase-mediated superoxide production) [Wang 2010]; up-regulated (interleukin-3 incubation stimulates the synthesis of Nox2 cytosolic sub-unit p47phox) [Maraldi 2009]; up-regulated (NOX4 gene expression is stronger in brain samples from stroke patients compared to healthy controls) [Kleinschnitz 2010]; up-regulated (Nox4 mRNA expression increases to 88% in fibroblasts cultured on 3-deoxyglucosone-collagen for 24 h compared to fibroblasts cultured on native collagen) [Loughlin 2010]; up-regulated (NOX1 is upregulated by angiotensin II, PDGF, PGF, LDL, TNF-alpha, oscillatory shear stress BMP4, aldosterone plus salt, IFN-gamma, ET-1, T3, urokinase8, oxidized LDL, and vascular injury. NOX2 is upregulated by angiotensin II, ET-1, TGF-beta, IFN-gamma, oxidized LDL oscillatory shear stress, aldosterone plus salt, Ischemia, and vascular injury.NOX4 is upregulated by TGF-beta, thromboxane, TNF-alpha. IFN-gamma, urotensin, urokinase, oscillatory shear stress, hypoxia, hyperoxia vascular injury. NOX5 iss upregulated by angiotensin II, ET-1, thromboxane A2, TNF-alpha, atherosclerosis. Nox5 can be upregulated and activated by minute concentrations of hydrogen peroxide. In ischemic cardiomyocytes, Nox2 is upregulated in the cytosol and targeted to the nuclear pore complex) [Lassegue 2012]; up-regulated (the BRAFV600E oncogene upregulates the enzyme NOX4 via TGF-beta1 signaling pathway in papillary thyroid cancer cell line) [Azouzi 2017]; up-regulated (the enzyme is elevated in human radio-induced thyroid tumors and in sporadic thyroid tumors) [Ameziane-El-Hassani 2015]
Localisation in Homo sapiens: membrane (subunit gp91-phox of cytochrome b558 of the multicomponent complex is an integral membrane protein with several membrane-spanning regions) [Umeki 1994b]; apical plasma membrane [Moreno 2002, Dupuy 1999, Caillou 2001]; apical plasma membrane (minor part of protein is expressed at cell surface, not found at surface of transfected CHO and PLB-XCGD cells) [De Deken 2002]; cytoplasm (major part of protein) [De Deken 2002]; apical plasma membrane (seven transmembrane regions found) [De Deken 2000]; plasma membrane [Ambruso 2004, Grasberger 2007, Loughlin 2010]; specific granule (critical role for granules as a site for assembly and activation of the oxidase enzyme system) [Ambruso 2004]; endoplasmic reticulum (partially glycosylated isoform Duox2) [Ameziane-El-Hassani 2005]; coexpression of enzyme and enzyme maturation factor DuoxA2 allows ER-to-Golgi transition, maturation, and translocation to the plasma membrane of functional isoform Duox2 in a heterologous system [Grasberger 2006]; membrane (the electron current depolarises the neutrophil plasma membrane at a rate of 2.3 V per s and this depolarisation is opposed when voltage-gated proton channels are activated. 3 mM ZnCl2 depolarises the membrane potential to +97.8 mV , and this depolarisation is abolished after NADPH oxidase inhibition) [Ahluwalia 2008]; membrane (active subunit Nox1 endogenously co-localizes with its regulatory components p22phox, NOXO1, NOXA1 and Rac1) [Nisimoto 2008]; membrane (small GTPase Rac is involved in membrane translocation of subunit p67phox) [Miyano 2007]; phagosome (after Fcgamma receptor-induced phagocytosis, yellow fluorescent protein-tagged subunits p67phox and p40phox translocate to granulocyte phagosomes before phagosome internalization and accumulation of a probe for phosphoinositol 3-phosphate. p67phox and p47phox accumulation on nascent and internalized phagosomes does not require p40phox or PI3 kinase activity. Translocation of p40phox to nascent phagosomes requires binding to p67phox but not phosphoinositol 3-phosphate) [Tian 2008]; cytoplasm (full-length subunit p40phox exhibits a cytoplasmic localization pattern in resting cells. Upon stimulation with phorbol 12-myristate 13-acetate or formyl-Met-Leu-Phe, p40phox translocates to plasma membrane in a p67phox- and p47phox-dependent manner) [Chen 2007d]; plasma membrane (full-length subunit p40phox exhibits a cytoplasmic localization pattern in resting cells. Upon stimulation with phorbol 12-myristate 13-acetate or formyl-Met-Leu-Phe, p40phox translocates to plasma membrane in a p67phox- and p47phox-dependent manner) [Chen 2007d]
Localisation in Homo sapiens: phagocytic vesicle membrane (Burkholderia cenocepacia resides in macrophage vacuoles displaying an altered recruitment of the NADPH oxidase complex at the phagosomal membrane) [Keith 2009]; membrane [Arora 2010, Muller 2009, El-Benna 2010, Gao 2009, Wang 2010, Maraldi 2009, Laleu 2010, Kleinschnitz 2010, Cachat 2015, Matsumoto 2014]; cytosol [El-Benna 2010]; cytosol (NOX components are distributed between the cytosol (p47phox, p67phox, p40phox and Rac1/2) and the plasma membrane and membranes of specific granules) [El-Benna 2010]; membrane (NOX components are distributed between the cytosol (p47phox, p67phox, p40phox and Rac1/2) and the plasma membrane and membranes of specific granules) [El-Benna 2010]; microsome [Laleu 2010]; cytosol (in resting cells, enzyme complex components p47phox, p67phox, p40phox and Rac1/2 are localized in the cytosol) [El-Benna 2012]; in resting cells, enzyme complex components p47phox, p67phox, p40phox and Rac1/2 are localized in the cytosol, whereas p22phox and gp91phox are located in the plasma membrane and membranes of specific granules [El-Benna 2012]; plasma membrane (in resting cells, enzyme complex components p22phox and gp91phox are located in the plasma membrane and membranes of specific granules) [El-Benna 2012]; secretory granule (in resting cells, enzyme complex components p22phox and gp91phox are located in the plasma membrane and membranes of specific granules) [El-Benna 2012]; caveola (NOX1) [Lassegue 2012]; cytoplasm (NOX4) [Lassegue 2012]; endoplasmic reticulum (NOX4) [Lassegue 2012]; endosome [Lassegue 2012]; endosome (NOX1, Nox1 stimulation in endosomes is dependent on ClC-3, where this ion exchanger is required to balance the electrogenic activity of the enzyme) [Lassegue 2012]; focal adhesion (NOX4) [Lassegue 2012]; membrane (Nox1, like Nox2, associates with p22phox to form a membrane-bound cytochrome) [Lassegue 2012]; mitochondrion (NOX4) [Lassegue 2012]; Nox4 location varies according to cell type, different Nox4 isoforms may be present in specific subcellular locations [Lassegue 2012]; nuclear pore complex (NOX2) [Lassegue 2012]; nucleus (NOX4) [Lassegue 2012]; plasma membrane (NOX1, NOX5, NOX2, and NOX4. The signal peptide at the N-terminus of Nox1 is important for localization at the plasma membrane, as it is prevented by replacement with the N-terminus of Nox4. A polybasic region in Nox5 with affinity for phosphoinositides may favor translocation to the plasma membrane and extracellular superoxide release) [Lassegue 2012]
Localisation in Homo sapiens: stress fiber (NOX4) [Lassegue 2012]
Source tissue in Homo sapiens: thyroid gland (follicular cells) [Moreno 2002, De Deken 2002]; thyroid gland [De Deken 2000, Dupuy 1999, Leseney 1999, Caillou 2001, Ferreira 2003]; different tissues screened for ThOX2, except for a weak signal in trachea ThOX2 in exclusively found in thyroid cells [Caillou 2001]; trachea (very weak signal) [Caillou 2001]; neutrophil [Fu 2004, Ahluwalia 2008, Pacquelet 2007, Arora 2010, McCaffrey 2010, El-Benna 2012, Cachat 2015]; HEK-293 cell [Park 2004]; blood [Ambruso 2004]; cecum (high expression) [El Hassani 2005]; colon (sigmoidal colon, high expression) [El Hassani 2005]; expression of isoform Duox2 in all tissues of the digestive tract examined. Enzyme is located at the apical membrane of the enterocytes in the brush border [El Hassani 2005]; thyroid gland (isoform Duox2, strong expression) [El Hassani 2005]; eosinophil (inside-out patches from eosinophils activated with PMA) [Petheo 2005]; Hep-G2 cell (transfection of isoform Nox3-specific siRNA abrogates H2O2 production and inhibitis exclusively the second phase of p42/44 MAPK phosphorylation and Sp1 DNA binding thus preventing upregulation of VEGF-A mRNA expression) [Carnesecchi 2006]; tracheobronchial epithelial cell (primary tracheobronchial epithelial cell. Study on enzyme isoforms Duox1 and Duox2 mRNA expression after treatment with multiple cytokines. Duox1 expression is increased severalfold by treatment with Th2 cytokines IL-4 and IL-13, and by polyinosine-polycytydilic acid and rhinovirus infection. Duox2 expression is highly induced following treatment with Th1-cytokine IFN-gamma) [Harper 2005]; EAhy 926 cell (endothelial hybridoma cell line) [Djordjevic 2005]; monocyte (subunit gp91phox gene expression is significantly higher in monocytes from sickle cell disease patients compared with normal controls. Monocytes from patients show higher levels of p47phox phosphorylation compared with normal controls) [Marcal 2008]; HUVEC cell [Steffen 2008, Datla 2007a, Ceolotto 2007, Steffen 2007, Sheu 2008, Abid 2007, Steinkamp-Fenske 2007, El-Benna 2010, Gao 2009, Wang 2010]; Hep-G2 cell [Choi 2007, Chen 2007c]; endothelial cell (human microvascular endothelial cells) [Datla 2007a]; HMEpC cell (human microvascular endothelial cells) [Datla 2007a]; PLB-985 cell (myeloid cell) [Verchier 2007]; leukocyte (polymorphonuclear leukocyte) [Nishikawa 2007]; Caco-2 cell [Nisimoto 2008, El-Benna 2010]; lymphocyte peripheral blood lymphocyte [Owayed 2008]; HL-60 cell [Brechard 2008, El-Benna 2010]
Source tissue in Homo sapiens: lung [Mittal 2007, Arora 2010, Gao 2009]; aorta (abdominal aortic endothelial cells) [Dammanahalli 2008]; endothelium (abdominal aortic endothelial cells) [Dammanahalli 2008]; dendritic cell (monocyte-dervide dendritic cell) [Donini 2007]; THP-1 cell [Borges de Oliveira-Junior 2007]; HaCaT cell (keratinocyte cell line. Long-term survival mechanisms in niacin deficient cells involve accumulation of reactive oxygen species and increased DNA damage with concomitant increase in expression and activity of NAD(P)H oxidase) [Benavente 2008]; keratinocyte [Benavente 2008]; HL-60 cell (bilirubin concentration-dependently reduces NADPH oxidase-dependent superoxide production stimulated by phorbol 12-myristate 13-acetate) [Datla 2007b]; astrocytoma cell (expression of isoform Nox4 mRNA in glioblastomas of WHO grade IV is significantly higher than other astrocytomas of WHO grades II and III) [Shono 2008]; glioblastoma cell (expression of isoform Nox4 mRNA in glioblastomas of WHO grade IV is significantly higher than other astrocytomas of WHO grades II and III) [Shono 2008]; muscle (muscle biopsies of patients with Barrett's esophagus) [Si 2007]; SEG-1 cell (Barretts esophageal adenocarcinoma cells) [Si 2007]; artery (human pulmonary artery endothelial cell, induction of NAD(P)H oxidase by exposure to hyperoxia for 3 h. Pretreatment of cells with the actin-stabilizing agent phallacidin attenuates hyperoxia-induced cortical actin thickening and reactive oxygen species production, whereas cytochalasin D and latrunculin A enhance basal and hyperoxia-induced reactive oxygen species formation. A 3-h hyperoxic exposure enhances the tyrosine phosphorylation of cortactin and interaction between cortactin and subunit p47phox. Transfection of cells with cortactin small interfering RNA or myristoylated cortactin Src homology domain 3 blocking peptide attenuated reactive oxygen species production and the hyperoxia-induced translocation of p47phox to the cell periphery) [Usatyuk 2007]; endothelium (lung endothelial cell) [Usatyuk 2007]; lung (lung endothelial cell) [Usatyuk 2007]; artery (coronary artery endothelial cells) [Abid 2007]; endothelium (coronary artery endothelial cells) [Abid 2007]; ACHN cell [Block 2007]; HK-2 cell [Block 2007]; RCC 786-O cell (deficient for von Hippel-Lindau tumor suppressor gene) [Block 2007]; PLB-985 cell [Bissonnette 2008]; HaCaT cell (keratinocyte) [Benedyk 2007]; HeLa cell (exclusive expression of isoform Nox2) [Benedyk 2007]
Source tissue in Homo sapiens: Mac-1 cell (monocytic cell) [Gauss 2007]; monocyte [Gauss 2007]; granulocyte [Chiriac 2007]; skin [Chiriac 2007, Arora 2010]; EAhy 926 cell (HUVEC-derived cell) [Steinkamp-Fenske 2007]; endothelium [Li 2008b, Arora 2010, Gao 2009]; corona (specimens obtained by directional coronary artherectomy) [Terashima 2007]; HeLa cell [Wang 2008]; NB-4 cell [Wang 2008]; SGC-7901 cell [Wang 2008]; U-937 cell [Wang 2008]; SH-SY5Y cell (neuroblastoma cell, cells differentiated by retinoic acid die after exposure to glycated albumin, a model of advanced glycation end product-modified protein. Undifferentiated cells are resistant to glycated albumin. Differentiated cells pre-treated with NAD(P)K oxidase inhibitor diphenyleneiodinium or with rottlerin, an inhibitor of protein kinase C delta, are able to prevent neuronal death induced by glycated albumin) [Nitti 2007]; plasma (platelet-rich plasma) [Stef 2007]; myometrium (NADPH oxidase mediates angiotensin II-stimulated protein synthesis downstream of the type 1 receptor AT1 in myometrium smooth muscle cells) [Cui 2009]; lung epithelial cell (Duox1 and Duox2 localize distinctly in lung epithelial cells as well as in ex-vivo differentiated lung epithelia. The localization of functional Duox-DuoxA heterodimers seems to be controlled by the associated DuoxA subunit) [Luxen 2009]; lung epithelial cell (Duox1 and Duox2 localize distinctly in lung epithelial cells as well as in ex-vivo differentiated lung epithelia. The localization of functional Duox-DuoxA heterodimers seems to be controlled by the associated DuoxA subunit, including Duox2 expression in ciliated cells in an ex vivo differentiated lung epithelium) [Luxen 2009]; colon (the potent anti-inflammatory, cytokine interleukin-10, acts as a down-regulator of the Nox1-based oxidase in the colon, and suggests an important role of ROS derived from Nox1-based oxidase in the initiation of inflammatory responses of the colon) [Kamizato 2009]; colonic epithelial cell [Kamizato 2009]; macrophage (Burkholderia cenocepacia resides in macrophage vacuoles displaying an altered recruitment of the NADPH oxidase complex at the phagosomal membrane) [Keith 2009]; artery [Arora 2010]; colon [Arora 2010, Gao 2009, Matsumoto 2014]; kidney [Arora 2010, Laleu 2010]; phagocyte [Arora 2010, El-Benna 2010, Gao 2009, El-Benna 2012, Cachat 2015]; skeletal muscle [Arora 2010, Gao 2009]; vascular smooth muscle [Arora 2010]; blood vessel wall [Muller 2009]; umbilical vein [El-Benna 2010]

References:
[Umeki 1994b] Umeki, S. Mechanisms for the activation/electron transfer of neutrophil NADPH-oxidase complex and molecular pathology of chronic granulomatous disease (1994), Ann. Hematol., 68, 267-277.
[Moreno 2002] Moreno, J.C.; Bikker, H.; Kempers, M.J.; van Trotsenburg, A.S.; Baas, F.; de Vijlder, J.J.; Vulsma, T.; Ris-Stalpers, C. Inactivating mutations in the gene for thyroid oxidase 2 (THOX2) and congenital hypothyroidism (2002), N. Engl. J. Med., 347, 95-102.
[De Deken 2002] De Deken, X.; Wang, D.; Dumont, J.E.; Miot, F. Characterization of ThOX proteins as components of the thyroid H2O2-generating system (2002), Exp. Cell Res., 273, 187-196.
[De Deken 2000] De Deken, X.; Wang, D.; Many, M.C.; Costagliola, S.; Libert, F.; Vassart, G.; Dumont, J.E.; Miot, F. Cloning of two human thyroid cDNAs encoding new members of the NADPH oxidase family (2000), J. Biol. Chem., 275, 23227-23233.
[Dupuy 1999] Dupuy, C.; Ohayon, R.; Valent, A.; Noel-Hudson, M.S.; Deme, D.; Virion, A. Purification of a novel flavoprotein involved in the thyroid NADPH oxidase. Cloning of the porcine and human cDNAs (1999), J. Biol. Chem., 274, 37265-37269.
[Leseney 1999] Leseney, A.M.; Deme, D.; Legue, O.; Ohayon, R.; Chanson, P.; Sales, J.P.; Pires de Carvalho, D.; Dupuy, C.; Virion, A. Biochemical characterization of a Ca2+/NAD(P)H-dependent H2O2 generator in human thyroid tissue (1999), Biochimie, 81, 373-380.
[Caillou 2001] Caillou, B.; Dupuy, C.; Lacroix, L.; Nocera, M.; Talbot, M.; Ohayon, R.; Deme, D.; Bidart, J.M.; Schlumberger, M.; Virion, A. Expression of reduced nicotinamide adenine dinucleotide phosphate oxidase (ThoX, LNOX, Duox) genes and proteins in human thyroid tissues (2001), J. Clin. Endocrinol. Metab., 86, 3351-3358.
[Ferreira 2003] Ferreira, A.C.F.; Cardoso, L.d.C.; Rosenthal, D.; Pires de Carvalho, D. Thyroid Ca2+/NADPH-dependent H2O2 generation is partially inhibited by propylthiouracil and methimazole (2003), Eur. J. Biochem., 270, 2363-2368.
[Fu 2004] Fu, H.; Bylund, J.; Karlsson, A.; Pellme, S.; Dahlgren, C. The mechanism for activation of the neutrophil NADPH-oxidase by the peptides formyl-Met-Leu-Phe and Trp-Lys-Tyr-Met-Val-Met differs from that for interleukin-8 (2004), Immunology, 112, 201-210.
[Park 2004] Park, H.S.; Jung, H.Y.; Park, E.Y.; Kim, J.; Lee, W.J.; Bae, Y.S. Direct interaction of TLR4 with NAD(P)H oxidase 4 isozyme is essential for lipopolysaccharide-induced production of reactive oxygen species and activation of NF-kB (2004), J. Immunol., 173, 3589-3593.
[Ambruso 2004] Ambruso, D.R.; Cusack, N.; Thurman, G. NADPH oxidase activity of neutrophil specific granules: requirements for cytosolic components and evidence of assembly during cell activation (2004), Mol. Genet. Metab., 81, 313-321.
[El Hassani 2005] El Hassani, R.A.; Benfares, N.; Caillou, B.; Talbot, M.; Sabourin, J.; Belotte, V.; Morand, S.; Gnidehou, S.; Agnandji, D.; Ohayon, R.; Kaniewski, J.; Noel-Hudson, M.; Bidart, J.; Schlumberger, M.; Virion, A.; Dupuy, C. Dual oxidase2 is expressed all along the digestive tract (2005), Am. J. Physiol., 288, G933-G942.
[Petheo 2005] Petheo, G.L.; Demaurex, N. Voltage- and NADPH-dependence of electron currents generated by the phagocytic NADPH oxidase (2005), Biochem. J., 388, 485-491.
[Carnesecchi 2006] Carnesecchi, S.; Carpentier, J.L.; Foti, M.; Szanto, I. Insulin-induced vascular endothelial growth factor expression is mediated by the NADPH oxidase NOX3 (2006), Exp. Cell Res., 312, 3413-3424.
[Harper 2005] Harper, R.W.; Xu, C.; Eiserich, J.P.; Chen, Y.; Kao, C.Y.; Thai, P.; Setiadi, H.; Wu, R. Differential regulation of dual NADPH oxidases/peroxidases, Duox1 and Duox2, by Th1 and Th2 cytokines in respiratory tract epithelium (2005), FEBS Lett., 579, 4911-4917.
[Djordjevic 2005] Djordjevic, T.; Pogrebniak, A.; BelAiba, R.S.; Bonello, S.; Wotzlaw, C.; Acker, H.; Hess, J.; Goerlach, A. The expression of the NADPH oxidase subunit p22phox is regulated by a redox-sensitive pathway in endothelial cells (2005), Free Radic. Biol. Med., 38, 616-630.
[Ameziane-El-Hassani 2005] Ameziane-El-Hassani, R.; Morand, S.; Boucher, J.L.; Frapart, Y.M.; Apostolou, D.; Agnandji, D.; Gnidehou, S.; Ohayon, R.; Noel-Hudson, M.S.; Francon, J.; Lalaoui, K.; Virion, A.; Dupuy, C. Dual oxidase-2 has an intrinsic Ca2+-dependent H2O2-generating activity (2005), J. Biol. Chem., 280, 30046-30054.
[Grasberger 2006] Grasberger, H.; Refetoff, S. Identification of the maturation factor for dual oxidase. Evolution of an eukaryotic operon equivalent (2006), J. Biol. Chem., 281, 18269-18272.
[Marcal 2008] Marcal, L.E.; Dias-da-Motta, P.M.; Rehder, J.; Mamoni, R.L.; Blotta, M.H.; Whitney, C.B.; Newburger, P.E.; Costa, F.F.; Saad, S.T.; Condino-Neto, A. Up-regulation of NADPH oxidase components and increased production of interferon-gamma by leukocytes from sickle cell disease patients (2008), Am. J. Hematol., 83, 41-45.
[Steffen 2008] Steffen, Y.; Gruber, C.; Schewe, T.; Sies, H. Mono-O-methylated flavanols and other flavonoids as inhibitors of endothelial NADPH oxidase (2008), Arch. Biochem. Biophys., 469, 209-219.
[Choi 2007] Choi, S.I.; Jeong, C.S.; Cho, S.Y.; Lee, Y.S. Mechanism of apoptosis induced by apigenin in HepG2 human hepatoma cells: involvement of reactive oxygen species generated by NADPH oxidase (2007), Arch. Pharm. Res., 30, 1328-1335.
[Datla 2007a] Datla, S.R.; Peshavariya, H.; Dusting, G.J.; Mahadev, K.; Goldstein, B.J.; Jiang, F. Important role of Nox4 type NADPH oxidase in angiogenic responses in human microvascular endothelial cells in vitro (2007), Arterioscler. Thromb. Vasc. Biol., 27, 2319-2324.
[Ceolotto 2007] Ceolotto, G.; Gallo, A.; Papparella, I.; Franco, L.; Murphy, E.; Iori, E.; Pagnin, E.; Fadini, G.P.; Albiero, M.; Semplicini, A.; Avogaro, A. Rosiglitazone reduces glucose-induced oxidative stress mediated by NAD(P)H oxidase via AMPK-dependent mechanism (2007), Arterioscler. Thromb. Vasc. Biol., 27, 2627-2633.
[Steffen 2007] Steffen, Y.; Schewe, T.; Sies, H. (-)-Epicatechin elevates nitric oxide in endothelial cells via inhibition of NADPH oxidase (2007), Biochem. Biophys. Res. Commun., 359, 828-833.
[Verchier 2007] Verchier, Y.; Lardy, B.; Nguyen, M.V.; Morel, F.; Arbault, S.; Amatore, C. Concerted activities of nitric oxide synthases and NADPH oxidases in PLB-985 cells (2007), Biochem. Biophys. Res. Commun., 361, 493-498.
[Nishikawa 2007] Nishikawa, H.; Wakano, K.; Kitani, S. Inhibition of NADPH oxidase subunits translocation by tea catechin EGCG in mast cell (2007), Biochem. Biophys. Res. Commun., 362, 504-509.
[Ahluwalia 2008] Ahluwalia, J. Characterisation of electron currents generated by the human neutrophil NADPH oxidase (2008), Biochem. Biophys. Res. Commun., 368, 656-661.
[Pacquelet 2007] Pacquelet, S.; Johnson, J.L.; Ellis, B.A.; Brzezinska, A.A.; Lane, W.S.; Munafo, D.B.; Catz, S.D. Cross-talk between IRAK-4 and the NADPH oxidase (2007), Biochem. J., 403, 451-461.
[Nisimoto 2008] Nisimoto, Y.; Tsubouchi, R.; Diebold, B.A.; Qiao, S.; Ogawa, H.; Ohara, T.; Tamura, M. Activation of NADPH oxidase 1 in tumor colon epithelial cell (2008), Biochem. J., 415, 57-65.
[Miyano 2007] Miyano, K.; Sumimoto, H. Role of the small GTPase Rac in p22phox-dependent NADPH oxidases (2007), Biochimie, 89, 1133-1144.
[Tian 2008] Tian, W.; Li, X.J.; Stull, N.D.; Ming, W.; Suh, C.I.; Bissonnette, S.A.; Yaffe, M.B.; Grinstein, S.; Atkinson, S.J.; Dinauer, M.C. Fc{gamma}R-stimulated activation of the NADPH oxidase: Phosphoinositide binding protein p40phox regulates NADPH oxidase activity after enzyme assembly on the phagosome (2008), Blood, 112, 3867-3877.
[Owayed 2008] Owayed, A.; Dhaunsi, G.S.; Al-Mukhaizeem, F. Nitric oxide-mediated activation of NADPH oxidase by salbutamol during acute asthma in children (2008), Cell Biochem. Funct., 26, 603-608.
[Brechard 2008] Brechard, S.; Melchior, C.; Plancon, S.; Schenten, V.; Tschirhart, E.J. Store-operated Ca(2+) channels formed by TRPC1, TRPC6 and Orai1 and non-store-operated channels formed by TRPC3 are involved in the regulation of NADPH oxidase in HL-60 granulocytes (2008), Cell Calcium, 44, 492-506.
[Mittal 2007] Mittal, M.; Roth, M.; Koenig, P.; Hofmann, S.; Dony, E.; Goyal, P.; Selbitz, A.C.; Schermuly, R.T.; Ghofrani, H.A.; Kwapiszewska, G.; Kummer, W.; Klepetko, W.; Hoda, M.A.; Fink, L.; Haenze, J.; Seeger, W.; Grimminger, F.; Schmidt, H.H.; Weissmann, N. Hypoxia-dependent regulation of nonphagocytic NADPH oxidase subunit NOX4 in the pulmonary vasculature (2007), Circ. Res., 101, 258-267.
[Dammanahalli 2008] Dammanahalli, J.K.; Sun, Z. Endothelin-1 inhibits NADPH oxidase activity in human abdominal aortic endothelial cells: A novel function of ETB1 receptors (2008), Endocrinology, 149, 4979-4987.
[Donini 2007] Donini, M.; Zenaro, E.; Tamassia, N.; Dusi, S. NADPH oxidase of human dendritic cells: role in Candida albicans killing and regulation by interferons, dectin-1 and CD206 (2007), Eur. J. Immunol., 37, 1194-1203.
[Borges de Oliveira-Junior 2007] Borges de Oliveira-Junior, E.; Thomazzi, S.M.; Rehder, J.; Antunes, E.; Condino-Neto, A. Effects of BAY 41-2272, an activator of nitric oxide-independent site of soluble guanylate cyclase, on human NADPH oxidase system from THP-1 cells (2007), Eur. J. Pharmacol., 567, 43-49.
[Chen 2007c] Chen, C.Y.; Liu, T.Z.; Chen, C.H.; Wu, C.C.; Cheng, J.T.; Yiin, S.J.; Shih, M.K.; Wu, M.J.; Chern, C.L. Isoobtusilactone A-induced apoptosis in human hepatoma Hep G2 cells is mediated via increased NADPH oxidase-derived reactive oxygen species (ROS) production and the mitochondria-associated apoptotic mechanisms (2007), Food Chem. Toxicol., 45, 1268-1276.
[Sheu 2008] Sheu, M.L.; Chiang, C.K.; Tsai, K.S.; Ho, F.M.; Weng, T.I.; Wu, H.Y.; Liu, S.H. Inhibition of NADPH oxidase-related oxidative stress-triggered signaling by honokiol suppresses high glucose-induced human endothelial cell apoptosis (2008), Free Radic. Biol. Med., 44, 2043-2050.
[Benavente 2008] Benavente, C.A.; Jacobson, E.L. Niacin restriction upregulates NADPH oxidase and reactive oxygen species (ROS) in human keratinocytes (2008), Free Radic. Biol. Med., 44, 527-537.
[Datla 2007b] Datla, S.R.; Dusting, G.J.; Mori, T.A.; Taylor, C.J.; Croft, K.D.; Jiang, F. Induction of heme oxygenase-1 in vivo suppresses NADPH oxidase derived oxidative stress (2007), Hypertension, 50, 636-642.
[Shono 2008] Shono, T.; Yokoyama, N.; Uesaka, T.; Kuroda, J.; Takeya, R.; Yamasaki, T.; Amano, T.; Mizoguchi, M.; Suzuki, S.O.; Niiro, H.; Miyamoto, K.; Akashi, K.; Iwaki, T.; Sumimoto, H.; Sasaki, T. Enhanced expression of NADPH oxidase Nox4 in human gliomas and its roles in cell proliferation and survival (2008), Int. J. Cancer, 123, 787-792.
[Si 2007] Si, J.; Fu, X.; Behar, J.; Wands, J.; Beer, D.G.; Souza, R.F.; Spechler, S.J.; Lambeth, D.; Cao, W. NADPH oxidase NOX5-S mediates acid-induced cyclooxygenase-2 expression via activation of NF-kappaB in Barretts esophageal adenocarcinoma cells (2007), J. Biol. Chem., 282, 16244-16255.
[Usatyuk 2007] Usatyuk, P.V.; Romer, L.H.; He, D.; Parinandi, N.L.; Kleinberg, M.E.; Zhan, S.; Jacobson, J.R.; Dudek, S.M.; Pendyala, S.; Garcia, J.G.; Natarajan, V. Regulation of hyperoxia-induced NADPH oxidase activation in human lung endothelial cells by the actin cytoskeleton and cortactin (2007), J. Biol. Chem., 282, 23284-23295.
[Chen 2007d] Chen, J.; He, R.; Minshall, R.D.; Dinauer, M.C.; Ye, R.D. Characterization of a mutation in the Phox homology domain of the NADPH oxidase component p40phox identifies a mechanism for negative regulation of superoxide production (2007), J. Biol. Chem., 282, 30273-30284.
[Abid 2007] Abid, M.R.; Spokes, K.C.; Shih, S.C.; Aird, W.C. NADPH oxidase activity selectively modulates vascular endothelial growth factor signaling pathways (2007), J. Biol. Chem., 282, 35373-35385.
[Block 2007] Block, K.; Gorin, Y.; Hoover, P.; Williams, P.; Chelmicki, T.; Clark, R.A.; Yoneda, T.; Abboud, H.E. NAD(P)H oxidases regulate HIF-2alpha protein expression (2007), J. Biol. Chem., 282, 8019-8026.
[Bissonnette 2008] Bissonnette, S.A.; Glazier, C.M.; Stewart, M.Q.; Brown, G.E.; Ellson, C.D.; Yaffe, M.B. Phosphatidylinositol 3-phosphate-dependent and -independent functions of p40phox in activation of the neutrophil NADPH oxidase (2008), J. Biol. Chem., 283, 2108-2119.
[Benedyk 2007] Benedyk, M.; Sopalla, C.; Nacken, W.; Bode, G.; Melkonyan, H.; Banfi, B.; Kerkhoff, C. HaCaT keratinocytes overexpressing the S100 proteins S100A8 and S100A9 show increased NADPH oxidase and NF-kappaB activities (2007), J. Invest. Dermatol., 127, 2001-2011.
[Gauss 2007] Gauss, K.A.; Nelson-Overton, L.K.; Siemsen, D.W.; Gao, Y.; DeLeo, F.R.; Quinn, M.T. Role of NF-kappaB in transcriptional regulation of the phagocyte NADPH oxidase by tumor necrosis factor-alpha (2007), J. Leukoc. Biol., 82, 729-741.
[Chiriac 2007] Chiriac, M.T.; Roesler, J.; Sindrilaru, A.; Scharffetter-Kochanek, K.; Zillikens, D.; Sitaru, C. NADPH oxidase is required for neutrophil-dependent autoantibody-induced tissue damage (2007), J. Pathol., 212, 56-65.
[Steinkamp-Fenske 2007] Steinkamp-Fenske, K.; Bollinger, L.; Xu, H.; Yao, Y.; Horke, S.; Foerstermann, U.; Li, H. Reciprocal regulation of endothelial nitric-oxide synthase and NADPH oxidase by betulinic acid in human endothelial cells (2007), J. Pharmacol. Exp. Ther., 322, 836-842.
[Li 2008b] Li, H.; Hortmann, M.; Daiber, A.; Oelze, M.; Ostad, M.A.; Schwarz, P.M.; Xu, H.; Xia, N.; Kleschyov, A.L.; Mang, C.; Warnholtz, A.; Muenzel, T.; Foerstermann, U. Cyclooxygenase 2-selective and nonselective nonsteroidal anti-inflammatory drugs induce oxidative stress by up-regulating vascular NADPH oxidases (2008), J. Pharmacol. Exp. Ther., 326, 745-753.
[Terashima 2007] Terashima, M.; Inoue, N.; Ohashi, Y.; Yokoyama, M. Relationship between coronary plaque formation and NAD(P)H oxidase-derived reactive oxygen species - comparison of intravascular ultrasound finding of atherosclerotic lesions with histochemical characteristics- (2007), Kobe J. Med. Sci., 53, 107-117.
[Wang 2008] Wang, J.; Li, L.; Cang, H.; Shi, G.; Yi, J. NADPH oxidase-derived reactive oxygen species are responsible for the high susceptibility to arsenic cytotoxicity in acute promyelocytic leukemia cells (2008), Leuk. Res., 32, 429-436.
[Grasberger 2007] Grasberger, H.; De Deken, X.; Miot, F.; Pohlenz, J.; Refetoff, S. Missense mutations of dual oxidase 2 (DUOX2) implicated in congenital hypothyroidism have impaired trafficking in cells reconstituted with DUOX2 maturation factor (2007), Mol. Endocrinol., 21, 1408-1421.
[Nitti 2007] Nitti, M.; Furfaro, A.L.; Traverso, N.; Odetti, P.; Storace, D.; Cottalasso, D.; Pronzato, M.A.; Marinari, U.M.; Domenicotti, C. PKC delta and NADPH oxidase in AGE-induced neuronal death (2007), Neurosci. Lett., 416, 261-265.
[Stef 2007] Stef, G.; Csiszar, A.; Ziangmin, Z.; Ferdinandy, P.; Ungvari, Z.; Veress, G. Inhibition of NAD(P)H oxidase attenuates aggregation of platelets from high-risk cardiac patients with aspirin resistance (2007), Pharmacol. Rep., 59, 428-436.
[Cui 2009] Cui, X.; Chang, B.; Myatt, L. Expression and distribution of NADPH oxidase isoforms in human myometrium - role in angiotensin II-induced hypertrophy (2009), Biol. Reprod., 82, 305-312.
[Luxen 2009] Luxen, S.; Noack, D.; Frausto, M.; Davanture, S.; Torbett, B.E.; Knaus, U.G. Heterodimerization controls localization of Duox-DuoxA NADPH oxidases in airway cells (2009), J. Cell Sci., 122, 1238-1247.
[Kamizato 2009] Kamizato, M.; Nishida, K.; Masuda, K.; Takeo, K.; Yamamoto, Y.; Kawai, T.; Teshima-Kondo, S.; Tanahashi, T.; Rokutan, K. Interleukin 10 inhibits interferon gamma- and tumor necrosis factor alpha-stimulated activation of NADPH oxidase 1 in human colonic epithelial cells and the mouse colon (2009), J. Gastroenterol., 44, 1172-1184.
[Keith 2009] Keith, K.E.; Hynes, D.W.; Sholdice, J.E.; Valvano, M.A. Delayed association of the NADPH oxidase complex with macrophage vacuoles containing the opportunistic pathogen Burkholderia cenocepacia (2009), Microbiology, 155, 1004-1015.
[Arora 2010] Arora, S.; Vaishya, R.; Dabla, P.K.; Singh, B. NAD(P)H oxidases in coronary artery disease (2010), Adv. Clin. Chem., 50, 65-86.
[Muller 2009] Muller, G.; Morawietz, H. Nitric oxide, NAD(P)H oxidase, and atherosclerosis (2009), Antioxid. Redox Signal., 11, 1711-1731.
[El-Benna 2010] El-Benna, J.; Dang, P.M.; Perianin, A. Peptide-based inhibitors of the phagocyte NADPH oxidase (2010), Biochem. Pharmacol., 80, 778-785.
[Gao 2009] Gao, L.; Mann, G.E. Vascular NAD(P)H oxidase activation in diabetes: a double-edged sword in redox signalling (2009), Cardiovasc. Res., 82, 9-20.
[Wang 2010] Wang, S.; Zhang, M.; Liang, B.; Xu, J.; Xie, Z.; Liu, C.; Viollet, B.; Yan, D.; Zou, M.H. AMPKalpha2 deletion causes aberrant expression and activation of NAD(P)H oxidase and consequent endothelial dysfunction in vivo: role of 26S proteasomes (2010), Circ. Res., 106, 1117-1128.
[Maraldi 2009] Maraldi, T.; Prata, C.; Vieceli Dalla Sega, F.; Caliceti, C.; Zambonin, L.; Fiorentini, D.; Hakim, G. NAD(P)H oxidase isoform Nox2 plays a prosurvival role in human leukaemia cells (2009), Free Radic. Res., 43, 1111-1121.
[McCaffrey 2010] McCaffrey, R.L.; Schwartz, J.T.; Lindemann, S.R.; Moreland, J.G.; Buchan, B.W.; Jones, B.D.; Allen, L.A. Multiple mechanisms of NADPH oxidase inhibition by type A and type B Francisella tularensis (2010), J. Leukoc. Biol., 88, 791-805.
[Laleu 2010] Laleu, B.; Gaggini, F.; Orchard, M.; Fioraso-Cartier, L.; Cagnon, L.; Houngninou-Molango, S.; Gradia, A.; Duboux, G.; Merlot, C.; Heitz, F.; Szyndralewiez, C.; Page, P. First in class, potent, and orally bioavailable NADPH oxidase isoform 4 (Nox4) inhibitors for the treatment of idiopathic pulmonary fibrosis (2010), J. Med. Chem., 53, 7715-7730.
[Kleinschnitz 2010] Kleinschnitz, C.; Grund, H.; Wingler, K.; Armitage, M.E.; Jones, E.; Mittal, M.; Barit, D.; Schwarz, T.; Geis, C.; Kraft, P.; et al Post-stroke inhibition of induced NADPH oxidase type 4 prevents oxidative stress and neurodegeneration (2010), PLoS Biol., 8, e1000479.
[Loughlin 2010] Loughlin, D.T.; Artlett, C.M. Precursor of advanced glycation end products mediates ER-stress-induced caspase-3 activation of human dermal fibroblasts through NAD(P)H oxidase 4 (2010), PLoS ONE, 5, e11093.
[El-Benna 2012] El-Benna, J.; Dang, P.M.; Perianin, A. Towards specific NADPH oxidase inhibition by small synthetic peptides (2012), Cell. Mol. Life Sci., 69, 2307-2314.
[Lassegue 2012] Lassegue, B.; San Martin, A.; Griendling, K.K. Biochemistry, physiology, and pathophysiology of NADPH oxidases in the cardiovascular system (2012), Circ. Res., 110, 1364-1390.
[Wei 2010] Wei, C.C.; Motl, N.; Levek, K.; Chen, L.Q.; Yang, Y.P.; Johnson, T.; Hamilton, L.; Stuehr, D.J. Conformational States and kinetics of the calcium binding domain of NADPH oxidase 5 (2010), Open Biochem. J., 4, 59-67.
[Azouzi 2017] Azouzi, N.; Cailloux, J.; Cazarin, J.M.; Knauf, J.A.; Cracchiolo, J.; Al Ghuzlan, A.; Hartl, D.; Polak, M.; Carre, A.; El Mzibri, M.; Filali-Maltouf, A.; Al Bouzidi, A.; Schlumberger, M.; Fagin, J.A.; Ameziane-El-Hassani, R.; Dupuy, C. NADPH oxidase NOX4 is a critical mediator of BRAF(V600E)-induced downregulation of the sodium/iodide symporter in papillary thyroid carcinomas (2017), Antioxid. Redox Signal., 26, 864-877 .
[Cachat 2015] Cachat, J.; Deffert, C.; Hugues, S.; Krause, K.H. Phagocyte NADPH oxidase and specific immunity (2015), Clin. Sci., 128, 635-648 .
[Matsumoto 2014] Matsumoto, M.; Katsuyama, M.; Iwata, K.; Ibi, M.; Zhang, J.; Zhu, K.; Nauseef, W.M.; Yabe-Nishimura, C. Characterization of N-glycosylation sites on the extracellular domain of NOX1/NADPH oxidase (2014), Free Radic. Biol. Med., 68, 196-204 .
[Ameziane-El-Hassani 2015] Ameziane-El-Hassani, R.; Talbot, M.; de Souza Dos Santos, M.C.; Al Ghuzlan, A.; Hartl, D.; Bidart, J.M.; De Deken, X.; Miot, F.; Diallo, I.; de Vathaire, F.; Schlumberger, M.; Dupuy, C. NADPH oxidase DUOX1 promotes long-term persistence of oxidative stress after an exposure to irradiation (2015), Proc. Natl. Acad. Sci. USA, 112, 5051-5056 .